desma (ZFIN:ZDB-GENE-980526-221)
Organism: Danio rerio
Type: Gene Ontology causal activity model

Annotated activities:
- desma acts causally upstream of or within regulation of cardiac muscle contraction [PMID 26051936]
- desma acts causally upstream of or within sarcomere organization [PMID 19800866]
- desma acts causally upstream of or within heart contraction [PMID 19800866]
- desma acts causally upstream of or within regulation of cardiac muscle contraction by calcium ion signaling [PMID 26051936]
- desma acts causally upstream of or within skeletal muscle tissue development [PMID 25866181]
- desma acts causally upstream of or within locomotory behavior [PMID 25866181]
- desma acts causally upstream of or within muscle contraction [PMID 23440276]
- desma acts causally upstream of or within skeletal muscle organ development [PMID 23440276]
- desma acts causally upstream of or within myofibril assembly [PMID 25866181]
Other statements:
- desma (located in Z disc) [PMID 25866181]